A compound

Properties
- Formula: C6H14N2O4
- Exact mass: 178.0954
- Mol weight: 178.1864

The compound described above: Streptamine
KEGG compound C01854

Cross-references
- CAS: 488-52-8
- PubChem: 4971
- ChEBI: 27955
- NIKKAJI: J92.780E
